MNXR189437: (R)-Pantolactone:acceptor oxidoreductase (flavin-containing)

Reaction: AH2 + 2-dehydropantolactone = (R)-pantolactone + A
Not balanced or not checked.
Compounds:
- AH2 (MNXM1102421; seedM:cpd11610)
- 2-dehydropantolactone (MNXM2064; chebi:18395), C6H8O3, charge 0, SMILES CC1(C)COC(=O)C1=O
- (R)-pantolactone (MNXM1966; chebi:16719), C6H10O3, charge 0, SMILES CC1(C)COC(=O)[C@@H]1O
- A (MNXM35; chebi:13193), H4*, charge 0, SMILES [H][*]([H])([H])[H]
EC numbers: 1.1.99.27 ((R)-pantolactone dehydrogenase (flavin))

The same reaction in each source database:
- ModelSEED rxn06327 ((R)-Pantolactone:acceptor oxidoreductase (flavin-containing); R03156): (R)-Pantolactone + A = 2-Dehydropantolactone + AH2
